Organism: Homo sapiens
Source: CollecTRI2
Regulator class: DNA-binding transcription factor
Content: signed links from curated resources and from text mining of abstracts (ExTRI2); counts in brackets are statements of an increase or a decrease

Activated targets (12):
- DPF3 (double PHD fingers 3): ExTRI2; PMID 28428261
- ESRRA (estrogen related receptor alpha): ExTRI2; PMID 32130892
- FABP4 (fatty acid binding protein 4): ExTRI2 (3 up, 0 down); PMID 10554840, 10129589
- HCRT (hypocretin neuropeptide precursor): ExTRI2 (2 up, 0 down); PMID 29207107
- IGF1 (insulin like growth factor 1): ExTRI2; PMID 20596079
- KLLN (killin, p53 regulated DNA replication inhibitor): ExTRI2 (3 up, 0 down); PMID 38015024
- PGR (progesterone receptor): ExTRI2; PMID 6792848
- PPARG (peroxisome proliferator activated receptor gamma): ExTRI2 (3 up, 0 down); PMID 10554840, 10129589
- PPARGC1A (PPARG coactivator 1 alpha): ExTRI2; PMID 32130892
- PRDM16 (PR/SET domain 16): ExTRI2; PMID 28270523
- TNFRSF11B (TNF receptor superfamily member 11b): ExTRI2, GEREDB, NTNU Curated (5 up, 0 down); PMID 19671856, 16326388
- UCP1 (uncoupling protein 1): ExTRI2 (2 up, 0 down); PMID 26844207

Repressed targets (6):
- ALDOC (aldolase, fructose-bisphosphate C): ExTRI2; PMID 18403128
- CNTN1 (contactin 1): ExTRI2 (2 up, 1 down); PMID 25820347
- CXCL12 (C-X-C motif chemokine ligand 12): ExTRI2; PMID 29945938
- EBF3 (EBF transcription factor 3): ExTRI2; PMID 22421355
- IGHE (immunoglobulin heavy constant epsilon): ExTRI2 (0 up, 3 down); PMID 36825019
- NPHS1 (NPHS1 adhesion molecule, nephrin): ExTRI2; PMID 26190114

Targets with no sign in the literature, given a positive sign by the database's default rules (2):
- SIX4 (SIX homeobox 4): ExTRI2; PMID 36967804
- TNC (tenascin C): ExTRI2; PMID 36967804

Regulator: EBF2 (EBF transcription factor 2)
